succinate dehydrogenase (ubiquinone) (EC 1.3.5.1): catalytic mechanism

succinate dehydrogenase is a flavoprotein complex containing iron-sulfur centres. The enzyme is found in the inner mitochondrial membrane in eukaryotes and the plasma membrane of many aerobic or facultative bacteria. It catalyses succinate oxidation in the citric acid cycle and transfers the electrons to quinones in the membrane, thus constituting a part of the aerobic respiratory chain (known as complex II). In vivo the enzyme uses the quinone found in the organism - eukaryotic enzymes utilize ubiquinone, bacterial enzymes utilise ubiquinone or menaquinone, and archaebacterial enzymes from the Sulfolobus genus use caldariellaquinone.
Reference protein: Succinate dehydrogenase [ubiquinone] flavoprotein subunit, mitochondrial, SDHA (Q9YHT1) of Gallus gallus (Chicken)
Reaction: fumarate(2-) (CHEBI:29806) + ubiquinol (CHEBI:17976) => ubiquinones (CHEBI:16389) + succinate(2-) (CHEBI:30031)

Catalytic residues:
- Gln295 (Gln251 in PDB 1yq4 chain A, CATH 3.50.50.60): electrostatic stabiliser, hydrogen bond acceptor, steric role
- His297 (His253 in PDB 1yq4 chain A, CATH 3.50.50.60): electrostatic stabiliser, hydrogen bond donor, steric role
- His408 (His364 in PDB 1yq4 chain A, CATH 3.50.50.60): electrostatic stabiliser, hydrogen bond donor, steric role
- Arg452 (Arg408 in PDB 1yq4 chain A, CATH 3.50.50.60): electrostatic stabiliser, hydrogen bond donor, steric role
- Leu307 (Leu263 in PDB 1yq4 chain A, CATH 3.90.700.10): steric role
- Glu310 (Glu266 in PDB 1yq4 chain A, CATH 3.90.700.10): electrostatic stabiliser, hydrogen bond acceptor, steric role
- Arg341 (Arg297 in PDB 1yq4 chain A, CATH 3.90.700.10): hydrogen bond acceptor, hydrogen bond donor, proton acceptor, proton donor
- Phe174 (Phe130 in PDB 1yq4 chain A, CATH 3.50.50.60): steric role

Mechanism proposal 1 (rating 3 of 3): Ubiquinol acts as a two electron donor to the FAD cofactor, forming anionic FADH. The FADH N5 acts as a hydride donor to the polarised double bond in fumarate. A proton is simultaneously abstracted from Arg297 to saturate the double bond, forming succinate. The catalytic acid/base is reprotonated by a solvent molecule.
Step 1. Ubiquinol acts as a two electron donor to the FAD cofactor, forming anionic FADH. The electrons donated by the biological reducing agent ubiquinol tunnel from the ubiquinol binding site, through the iron-sulfur clusters to the active site [PMI:16371358]. In the absence of ubiquinol, the 3Fe4S centre is left with a net positive charge [PMID:17050691]. For the related enzyme fumarate reductase, studies in E. Coli have identified residues which are thought to enhance the redox activity of ubiquinone by hydrogen bonding to the C1 carbonyl. group While they have not been shown to act as bases, the residues are conserved, including within the gallus gallus succinate dehydrogenase described here, as Trp157B and Ser39C, and could therefore be involved in activating the ubiquinol co-substrate [PMID:16407191].
Step 2. The FADH N5 acts as a hydride donor to the polarised double bond in fumarate. A proton is simultaneously abstracted from Arg297 to saturate the double bond, forming succinate.
Step 3. The catalytic acid/base is reprotonated by a solvent molecule.
Chemical components: bimolecular nucleophilic addition, inferred reaction step, overall product formed, native state of enzyme regenerated, hydride transfer, rate-determining step, unimolecular elimination by the conjugate base, electron transfer, bond polarisation, cofactor used, overall reactant used, proton transfer
References: 3-Nitropropionic Acid Is a Suicide Inhibitor of Mitochondrial Respiration That, upon Oxidation by Complex II, Forms a Covalent Adduct with a Catalytic Base Arginine in the Active Site of the Enzyme (PMID:16371358); Kinetic and Crystallographic Analysis of the Key Active Site Acid/Base Arginine in a Soluble Fumarate Reductase† (PMID:11591148); Structural and mechanistic mapping of a unique fumarate reductase. (PMID:10581550); Structure of electron transfer flavoprotein-ubiquinone oxidoreductase and electron transfer to the mitochondrial ubiquinone pool (PMID:17050691); The Saccharomyces cerevisiae succinate dehydrogenase does not require heme for ubiquinone reduction (PMID:18028869); Structural and Computational Analysis of the Quinone-binding Site of Complex II (Succinate-Ubiquinone Oxidoreductase) (PMID:16407191)
